MNXR174604: Mg2+-ATPase

Reaction: H(+) (MNXM1) [side 1] + PS(18:2(9Z,12Z)/18:2(9Z,12Z)) (MNXM32568) [side 2] + ADP (MNXM40333) [side 1] + phosphate (MNXM9) [side 1] = PS(18:2(9Z,12Z)/18:2(9Z,12Z)) (MNXM32568) [side 1] + ATP (MNXM3) [side 1] + H2O (WATER) [side 1]
Mass and charge balanced. Transport between compartments.
EC numbers: 3.6.3.1 (Transferred entry: 7.6.2.1)

The same reaction in each source database:
- ModelSEED rxn18277 (Mg2+-ATPase; 3.6.3.1-RXN.ce.metaexp.CPD-8340_CPD-8340; ATP phosphohydrolase (phospholipid-flipping); aminophospholipid-transporting ATPase; flippase; phospholipid-translocating ATPase): H2O [inside] + ATP [inside] + 1,2-(9Z,12Z-octadecadienoyl)-sn-glycero-3-phosphoserine [inside] = ADP [inside] + Phosphate [inside] + H+ [inside] + 1,2-(9Z,12Z-octadecadienoyl)-sn-glycero-3-phosphoserine [outside]
